Valproic acid (cpd16327) in ModelSEED biochemistry

formula C8H15O2, charge -1, mass 143.0; SMILES CCCC(CCC)C(=O)[O-]; InChIKey NIJJYAXOARWZEE-UHFFFAOYSA-M

Synonyms: 2-propylpentanoate; 2-propylpentanoic acid; valproate

KEGG C07185; MetaCyc CPD-19635

Consumed in:
- Valproic acid <=> 2 H+ + 4-Ene-VPA (rxn11851, EC 1.14.14.1)
- NADPH + O2 + H+ + Valproic acid => H2O + NADP + 4-OH-VPA (rxn11852, EC 1.14.14.1)
- NADPH + O2 + H+ + Valproic acid => H2O + NADP + 5-OH-VPA (rxn11853, EC 1.14.14.1)
- NADPH + O2 + H+ + Valproic acid => H2O + NADP + 3-OH-VPA (rxn11854, EC 1.14.14.1)
- Valproic acid <=> 2 H+ + 2-Ene-VPA (rxn11863)
- Valproic acid <=> 2 H+ + 3-Ene-VPA (rxn11864)
- ATP + CoA + Valproic acid <=> PPi + AMP + valproyl-CoA (rxn60458)